OptFlux repository model iMA789: Transport
Organism: an organism that the file does not name
154 reactions.
The model file names no subsystems; reactions are grouped by the subsystem or pathway that their identifiers have in BiGG, VMH, KEGG or MetaCyc, so a group may be only a fragment of its pathway.

1. acetaldehyde transport via facilitated diffusion (ACALinout)
   ACAL [extra_organism] ⇌ ACAL [cytosol]

2. actinorhodin efflux via diffusion (ACTout)
   ACT [cytosol] → ACT [extra_organism]

3. L-alanine transport via ABC system (ALAin)
   ALA [extra_organism] + ATP [cytosol] + H2O [cytosol] → ALA [cytosol] + ADP [cytosol] + PI [cytosol]

4. anthranilate transport via facilitated diffusion (ANout)
   AN [cytosol] → AN [extra_organism]

5. L-arginine transport via ABC system (ARGin)
   ARG [extra_organism] + ATP [cytosol] + H2O [cytosol] → ARG [cytosol] + ADP [cytosol] + PI [cytosol]

6. arginine/ornithine antiporter (ARGinORNout)
   ARG [extra_organism] + ORN [cytosol] ⇌ ORN [extra_organism] + ARG [cytosol]

7. ornithine transport via ABC system (ORNin)
   ORN [extra_organism] + ATP [cytosol] + H2O [cytosol] → ORN [cytosol] + ADP [cytosol] + PI [cytosol]

8. L-asparagine transport via ABC system/putative L-asparagine permease (ASNin)
   ASN [extra_organism] + ATP [cytosol] + H2O [cytosol] → ASN [cytosol] + ADP [cytosol] + PI [cytosol]

9. L-aspartate transport via ABC system (ASPin1)
   ASP [extra_organism] + ATP [cytosol] + H2O [cytosol] → ASP [cytosol] + ADP [cytosol] + PI [cytosol]

10. L-aspartate transport via proton symport (2 H) (ASPin3)
   ASP [extra_organism] + 2 H H1 [extra_organism] ⇌ ASP [cytosol] + 2 H H1 [cytosol]

11. cytochrome bd oxidase (47)
   MKH2 [cytosol] + 0.5 O2 [cytosol] + 4 H H1 [cytosol] → MK [cytosol] + 4 H H1 [extra_organism] + H2O [cytosol]

12. acetate transport via proton symport (ACinout)
   AC [extra_organism] + H H1 [extra_organism] ⇌ AC [cytosol] + H H1 [cytosol]

13. cytochrome bc1-aa3 supercomplex (48)
   MKH2 [cytosol] + 0.5 O2 [cytosol] + 2 H H1 [cytosol] → MK [cytosol] + 2 H H1 [extra_organism] + H2O [cytosol]

14. adenine transport via proton symport (ADinout)
   AD [extra_organism] + H H1 [extra_organism] ⇌ AD [cytosol] + H H1 [cytosol]

15. adenosine transport via proton symport (ADNinout)
   ADN [extra_organism] + H H1 [extra_organism] ⇌ ADN [cytosol] + H H1 [cytosol]

16. 2-oxoglutarate transport via proton symport (AKGinout)
   AKG [extra_organism] + H H1 [extra_organism] ⇌ AKG [cytosol] + H H1 [cytosol]

17. choline transport via proton symport (CHOLINEinout)
   CHOLINE [extra_organism] + H H1 [extra_organism] ⇌ CHOLINE [cytosol] + H H1 [cytosol]

18. citrate transport via protone symport (CITinout)
   CIT [extra_organism] + 3 H H1 [extra_organism] ⇌ CIT [cytosol] + 3 H H1 [cytosol]

19. citrate transport via succinate antiport (CITinSUCCout)
   CIT [extra_organism] + SUCC [cytosol] ⇌ CIT [cytosol] + SUCC [extra_organism]

20. succinate/fumarate antiporter (FUMinSUCCout)
   FUM [extra_organism] + SUCC [cytosol] ⇌ FUM [cytosol] + SUCC [extra_organism]

21. succinate transport via proton symport (2 H) (SUCCin1)
   SUCC [extra_organism] + 2 H H1 [extra_organism] → SUCC [cytosol] + 2 H H1 [cytosol]

22. cytidine transport via proton symport (CYTDinout)
   CYTD [extra_organism] + H H1 [extra_organism] ⇌ CYTD [cytosol] + H H1 [cytosol]

23. cytosine transport via proton symport/putative cytosine permease (CYTSinout)
   CYTS [extra_organism] + H H1 [extra_organism] ⇌ CYTS [cytosol] + H H1 [cytosol]

24. deoxyadenosine transport via proton symport (DAinout)
   DA [extra_organism] + H H1 [extra_organism] ⇌ DA [cytosol] + H H1 [cytosol]

25. D-alanine transport via proton symport (DALAinout)
   DALA [extra_organism] + H H1 [extra_organism] ⇌ DALA [cytosol] + H H1 [cytosol]

26. deoxycytidine transport via proton symport (DCinout)
   DC [extra_organism] + H H1 [extra_organism] ⇌ DC [cytosol] + H H1 [cytosol]

27. deoxyguanosine transport via proton symport (DGinout)
   DG [extra_organism] + H H1 [extra_organism] ⇌ DG [cytosol] + H H1 [cytosol]

28. deoxyinosine transport via proton symport (DINinout)
   DIN [extra_organism] + H H1 [extra_organism] ⇌ DIN [cytosol] + H H1 [cytosol]

29. D-serine transport via proton symport (DSERinout)
   DSER [extra_organism] + H H1 [extra_organism] ⇌ DSER [cytosol] + H H1 [cytosol]

30. thymidine transport via proton symport (DTinout)
   DT [extra_organism] + H H1 [extra_organism] ⇌ DT [cytosol] + H H1 [cytosol]

31. deoxyuridine transport via proton symport (DUinout)
   DU [extra_organism] + H H1 [extra_organism] ⇌ DU [cytosol] + H H1 [cytosol]

32. ethanol transport via proton symport (ETHinout)
   ETH [extra_organism] + H H1 [extra_organism] ⇌ ETH [cytosol] + H H1 [cytosol]

33. 4-aminobutyrate transport via proton symport (GABAinout)
   GABA [extra_organism] + H H1 [extra_organism] ⇌ GABA [cytosol] + H H1 [cytosol]

34. L-glutamate efflux via proton symport (GLTout)
   GLT [cytosol] + H H1 [cytosol] → GLT [extra_organism] + H H1 [extra_organism]

35. glutamate uptake system ATP-binding protein (GLTin)
   GLT [extra_organism] + ATP [cytosol] + H2O [cytosol] → GLT [cytosol] + ADP [cytosol] + PI [cytosol]

36. Glutamate transport via sodium symport (GLTna)
   Na NA1 [extra_organism] + GLT [extra_organism] → Na NA1 [cytosol] + GLT [cytosol]

37. sodium proton antiporter (H:NA is 1:1)/putative sodium:solute symporter (Naout1)
   H H1 [extra_organism] + Na NA1 [cytosol] → Na NA1 [extra_organism] + H H1 [cytosol]

38. D-gluconate transport via proton symport/putative gluconate permease (GLUCinout)
   GLUC [extra_organism] + H H1 [extra_organism] ⇌ GLUC [cytosol] + H H1 [cytosol]

39. glycolate transport via proton transport (GLYCOLATEinoutH)
   GLYCOLATE [extra_organism] + H H1 [extra_organism] ⇌ GLYCOLATE [cytosol] + H H1 [cytosol]

40. glycolate transport via diffusion (GLYCOLATEinout)
   GLYCOLATE [extra_organism] ⇌ GLYCOLATE [cytosol]

41. glycine transport via proton symport (GLYinout)
   GLY [extra_organism] + H H1 [extra_organism] ⇌ GLY [cytosol] + H H1 [cytosol]

42. guanosine transport via proton symport (GSNinout)
   GSN [extra_organism] + H H1 [extra_organism] ⇌ GSN [cytosol] + H H1 [cytosol]

43. proton transport (h2)
   H H1 [cytosol] → H H1 [extra_organism]

44. L-aspartate transport in via proton symport (ASPin2)
   ASP [extra_organism] + H H1 [extra_organism] → ASP [cytosol] + H H1 [cytosol]

45. L-histidine transport via proton symport (HISinout)
   HIS [extra_organism] + H H1 [extra_organism] ⇌ HIS [cytosol] + H H1 [cytosol]

46. 2-(hydroxymethyl)phenol transport in/out via proton symport (HXMPt)
   HXMP [extra_organism] + H H1 [extra_organism] ⇌ HXMP [cytosol] + H H1 [cytosol]

47. L-isoleucine transport via proton symport (ILEinout)
   ILE [extra_organism] + H H1 [extra_organism] ⇌ ILE [cytosol] + H H1 [cytosol]

48. Iindole transport via proton transport (INDOLEinout)
   INDOLE [extra_organism] + H H1 [extra_organism] ⇌ INDOLE [cytosol] + H H1 [cytosol]

49. inosine transport via proton symport (INSinout)
   INS [extra_organism] + H H1 [extra_organism] ⇌ INS [cytosol] + H H1 [cytosol]

50. 2-dehydro-3-deoxy-D-gluconate transport via proton symport (KDGinout)
   KDG [extra_organism] + H H1 [extra_organism] ⇌ KDG [cytosol] + H H1 [cytosol]

51. potasium transport via proton transport (Kinout)
   K [extra_organism] + H H1 [extra_organism] ⇌ K [cytosol] + H H1 [cytosol]

52. D-lactate transport via proton symport (LACinout)
   LAC [extra_organism] + H H1 [extra_organism] ⇌ LAC [cytosol] + H H1 [cytosol]

53. L-leucine transport via proton symport (LEUinout)
   LEU [extra_organism] + H H1 [extra_organism] ⇌ LEU [cytosol] + H H1 [cytosol]

54. L-lactate transport via proton symport/putative L-lactate permease (LLACinout)
   LLAC [extra_organism] + H H1 [extra_organism] ⇌ LLAC [cytosol] + H H1 [cytosol]

55. lysine/cadaverine antiporter (LYSinCADAout)
   CADA [cytosol] + H H1 [extra_organism] + LYS [extra_organism] ⇌ CADA [extra_organism] + LYS [cytosol] + H H1 [cytosol]

56. L-lysine reversible transport via proton symport (LYSinout)
   LYS [extra_organism] + H H1 [extra_organism] ⇌ LYS [cytosol] + H H1 [cytosol]

57. H(+)-transporting two-sector ATPase (maintenance)
   H H1 [cytosol] + ATP [cytosol] + H2O [cytosol] ⇌ 4 H H1 [extra_organism] + PI [cytosol] + ADP [cytosol]

58. L-asparate transport via proton symport (3 H) (ASPin4)
   ASP [extra_organism] + 3 H H1 [extra_organism] → ASP [cytosol] + 3 H H1 [cytosol]

59. melibiose transport via proton symport (MELIinout)
   MELI [extra_organism] + H H1 [extra_organism] ⇌ MELI [cytosol] + H H1 [cytosol]

60. nitrite transport via proton transport (NO2inout)
   NO2 [extra_organism] + H H1 [extra_organism] ⇌ NO2 [cytosol] + H H1 [cytosol]

61. L-phenylalanine transport via proton symport (PHEinout)
   PHE [extra_organism] + H H1 [extra_organism] ⇌ PHE [cytosol] + H H1 [cytosol]

62. phosphate reversible transport via symport/ phosphate transport protein (PIinout)
   PI [extra_organism] + H H1 [extra_organism] ⇌ PI [cytosol] + H H1 [cytosol]

63. L-proline transport via proton symport (PROinout)
   PRO [extra_organism] + H H1 [extra_organism] ⇌ PRO [cytosol] + H H1 [cytosol]

64. propanoate transport via proton symport (PROPANOATEinout)
   PROPANOATE [extra_organism] + H H1 [extra_organism] ⇌ PROPANOATE [cytosol] + H H1 [cytosol]

65. pyruvate transport via proton symport (PYRinout)
   PYR [extra_organism] + H H1 [extra_organism] ⇌ PYR [cytosol] + H H1 [cytosol]

66. L-serine transport via proton symport (SERinout)
   SER [extra_organism] + H H1 [extra_organism] ⇌ SER [cytosol] + H H1 [cytosol]

67. succinate efflux via proton symport (SUCCout)
   SUCC [cytosol] + H H1 [cytosol] → SUCC [extra_organism] + H H1 [extra_organism]

68. fumarate transport via proton symport (2 H) (FUMin1)
   FUM [extra_organism] + 2 H H1 [extra_organism] → FUM [cytosol] + 2 H H1 [cytosol]

69. L-threonine transport via proton symport (THRin2)
   THR [extra_organism] + H H1 [extra_organism] ⇌ THR [cytosol] + H H1 [cytosol]

70. L-tryptophan transport via proton symport (TRPinout)
   TRP [extra_organism] + H H1 [extra_organism] ⇌ TRP [cytosol] + H H1 [cytosol]

71. L-tyrosine transport via proton symport (TYRinout)
   TYR [extra_organism] + H H1 [extra_organism] ⇌ TYR [cytosol] + H H1 [cytosol]

72. uracil transport via proton symport (URAinout)
   URA [extra_organism] + H H1 [extra_organism] ⇌ URA [cytosol] + H H1 [cytosol]

73. uridine transport via proton symport (URIinout)
   URI [extra_organism] + H H1 [extra_organism] ⇌ URI [cytosol] + H H1 [cytosol]

74. L-valine transport via proton symport (VALinout)
   VAL [extra_organism] + H H1 [extra_organism] ⇌ VAL [cytosol] + H H1 [cytosol]

75. fumarate transport via proton symport (3 H) (FUMin2)
   FUM [extra_organism] + 3 H H1 [extra_organism] → FUM [cytosol] + 3 H H1 [cytosol]

76. D-galactose transport in via proton symport (GLACinH)
   GLAC [extra_organism] + H H1 [extra_organism] → GLAC [cytosol] + H H1 [cytosol]

77. D-glucose uptake via proton symport (GLCinH)
   GLC [extra_organism] + H H1 [extra_organism] → GLC [cytosol] + H H1 [cytosol]

78. L-arabinose transport via proton symport (LARABINOSEin2)
   LARABINOSE [extra_organism] + H H1 [extra_organism] → LARABINOSE [cytosol] + H H1 [cytosol]

79. malate transport via proton symport (2 H) (MALin1)
   MAL [extra_organism] + 2 H H1 [extra_organism] → MAL [cytosol] + 2 H H1 [cytosol]

80. malate transport via proton symport (3 H) (MALin2)
   MAL [extra_organism] + 3 H H1 [extra_organism] → MAL [cytosol] + 3 H H1 [cytosol]

81. sodium proton antiporter (H:NA is 2)/putative sodium:solute symporter (Naout2)
   2 H H1 [extra_organism] + Na NA1 [cytosol] → Na NA1 [extra_organism] + 2 H H1 [cytosol]

82. D-glycerate transport via sodium symport (DGLYCERATEna)
   DGLYCERATE [extra_organism] + Na NA1 [extra_organism] → DGLYCERATE [cytosol] + Na NA1 [cytosol]

83. sodium proton antiporter (H:NA is 1.5)/putative sodium:solute symporter (Naout3)
   3 H H1 [extra_organism] + 2 Na NA1 [cytosol] → Na NA1 [extra_organism] + 3 H H1 [cytosol]

84. L-proline transport via sodium symport (PROna)
   Na NA1 [extra_organism] + PRO [extra_organism] → Na NA1 [cytosol] + PRO [cytosol]

85. L-serine transport via sodium symport (SERna)
   Na NA1 [extra_organism] + SER [extra_organism] → Na NA1 [cytosol] + SER [cytosol]

86. L-threonine transport via sodium symport (THRna)
   Na NA1 [extra_organism] + THR [extra_organism] → Na NA1 [cytosol] + THR [cytosol]

87. potasium transport via proton transport (RMNin)
   RMN [extra_organism] + H H1 [extra_organism] → RMN [cytosol] + H H1 [cytosol]

88. succintate transport via proton symport (3 H) (SUCCin2)
   SUCC [extra_organism] + 3 H H1 [extra_organism] → SUCC [cytosol] + 3 H H1 [cytosol]

89. tartrate/succinate antiporter (TARTRATEinSUCCout)
   TARTRATE [extra_organism] + SUCC [cytosol] ⇌ SUCC [extra_organism] + TARTRATE [cytosol]

90. D-xylose transport via proton symport (XYLin2)
   XYL [extra_organism] + H H1 [extra_organism] → XYL [cytosol] + H H1 [cytosol]

91. CDA efflux via diffusion (CDAout)
   CDA [cytosol] → CDA [extra_organism]

92. cellobiose transport via ABC system/putative cellobiose transport permease (CELBin)
   CELB [extra_organism] + ATP [cytosol] + H2O [cytosol] → CELB [cytosol] + ADP [cytosol] + PI [cytosol]

93. choline transport via ABC system (CHOLINEin)
   CHOLINE [extra_organism] + ATP [cytosol] + H2O [cytosol] → CHOLINE [cytosol] + ADP [cytosol] + PI [cytosol]

94. citrulline transport via facilitated diffusion (CITRinout)
   CITR [cytosol] ⇌ CITR [extra_organism]

95. CO2 transport via diffusion (CO2inout)
   CO2 [extra_organism] ⇌ CO2 [cytosol]

96. L-cysteine transport via ABC system (CYSin)
   CYS [extra_organism] + ATP [cytosol] + H2O [cytosol] → CYS [cytosol] + ADP [cytosol] + PI [cytosol]

97. 2,6-diaminopimelic acid transport via ABC system (DAPIMin)
   DAPIM [extra_organism] + ATP [cytosol] + H2O [cytosol] → DAPIM [cytosol] + ADP [cytosol] + PI [cytosol]

98. D-arabinose transport via ABC system (DARABINOSEin1)
   DARABINOSE [extra_organism] + ATP [cytosol] + H2O [cytosol] → DARABINOSE [cytosol] + ADP [cytosol] + PI [cytosol]

99. D-arabitol transport via ABC system (DARABITOLin)
   DARABITOL [extra_organism] + ATP [cytosol] + H2O [cytosol] → DARABITOL [cytosol] + ADP [cytosol] + PI [cytosol]

100. D-lyxose transport via ABC system (DLYXOSEin)
   DLYXOSE [extra_organism] + ATP [cytosol] + H2O [cytosol] → DLYXOSE [cytosol] + ADP [cytosol] + PI [cytosol]

101. formyl-anthranilate transport via facilitated diffusion (FANinout)
   FAN [extra_organism] ⇌ FAN [cytosol]

102. iron transport via ABC system (FEin)
   FE [extra_organism] + ATP [cytosol] + H2O [cytosol] → FE [cytosol] + ADP [cytosol] + PI [cytosol]

103. formate transport via diffusion (FORinout)
   FOR [extra_organism] ⇌ FOR [cytosol]

104. fructose transport via PEP:PTS/putative fructose-specific permease (FRUin1)
   FRU [extra_organism] + PEP [cytosol] → PYR [cytosol] + F6P [cytosol]

105. fructose transport via PEP:PTS (FRUin2)
   FRU [extra_organism] + PEP [cytosol] → PYR [cytosol] + F1P [cytosol]

106. glycerol-3-phosphate/phosphate antiporter (GL3Pin)
   GL3P [extra_organism] + ATP [cytosol] + H2O [cytosol] → GL3P [cytosol] + PI [cytosol] + ADP [cytosol]

107. glycerol-3-phosphate/phosphate antiporter (GL3PinPIout)
   GL3P [extra_organism] + PI [cytosol] ⇌ GL3P [cytosol] + PI [extra_organism]

108. galactose transport via ABC system (GLACin)
   GLAC [extra_organism] + ATP [cytosol] + H2O [cytosol] → GLAC [cytosol] + ADP [cytosol] + PI [cytosol]

109. D-glucosamine transport via PEP:PTS (GLAMin)
   GLAM [extra_organism] + PEP [cytosol] → PYR [cytosol] + GA6P [cytosol]

110. glucose transport via PEP:PTS (GLCin)
   GLC [extra_organism] + PEP [cytosol] → GLC6P [cytosol] + PYR [cytosol]

111. glycerol transport via channel/putative glycerol uptake facilitator protein (GLinout)
   GL [extra_organism] ⇌ GL [cytosol]

112. L-glutamine transport via ABC system (GLNin)
   GLN [extra_organism] + ATP [cytosol] + H2O [cytosol] → GLN [cytosol] + ADP [cytosol] + PI [cytosol]

113. glycine transport via proton symport (GLYin)
   GLY [extra_organism] + ATP [cytosol] + H2O [cytosol] → GLY [cytosol] + ADP [cytosol] + PI [cytosol]

114. guanine transport via facilitated diffusion (GNinout)
   GN [extra_organism] ⇌ GN [cytosol]

115. L-histidine transport via ABC system (HISin1)
   HIS [extra_organism] + ATP [cytosol] + H2O [cytosol] → HIS [cytosol] + ADP [cytosol] + PI [cytosol]

116. 2-(Hydroxymethyl)phenol transport via diffusion (HMPinout)
   HMP [extra_organism] ⇌ HMP [cytosol]

117. hypoxanthine transport via facilitated diffusion (HYXNinout)
   HYXN [extra_organism] ⇌ HYXN [cytosol]

118. L-isoleucine transport via ABC system (ILEin1)
   ILE [extra_organism] + ATP [cytosol] + H2O [cytosol] → ILE [cytosol] + ADP [cytosol] + PI [cytosol]

119. lactose transport via ABC system (LACTOSEin)
   LACTOSE [extra_organism] + ATP [cytosol] + H2O [cytosol] → LACTOSE [cytosol] + ADP [cytosol] + PI [cytosol]

120. L-arabinose transport via ABC system (LARABINOSEin1)
   LARABINOSE [extra_organism] + ATP [cytosol] + H2O [cytosol] → LARABINOSE [cytosol] + ADP [cytosol] + PI [cytosol]

121. L-leucine transport via ABC system (LEUin1)
   LEU [extra_organism] + ATP [cytosol] + H2O [cytosol] → LEU [cytosol] + ADP [cytosol] + PI [cytosol]

122. L-lyxose transport via ABC system (LLYXOSEin)
   LLYXOSE [extra_organism] + ATP [cytosol] + H2O [cytosol] → LLYXOSE [cytosol] + ADP [cytosol] + PI [cytosol]

123. L-lysine transport via ABC system (LYSin1)
   LYS [extra_organism] + ATP [cytosol] + H2O [cytosol] → LYS [cytosol] + ADP [cytosol] + PI [cytosol]

124. D-mannose transport via PEP:PTS (MANin)
   MAN [extra_organism] + PEP [cytosol] → PYR [cytosol] + MAN6P [cytosol]

125. D-mannitol transport via PEP:PTS (MANNITOLin)
   MANNITOL [extra_organism] + PEP [cytosol] → MANNITOL1P [cytosol] + PYR [cytosol]

126. L-methionine transport via ABC system (METin)
   MET [extra_organism] + ATP [cytosol] + H2O [cytosol] → MET [cytosol] + ADP [cytosol] + PI [cytosol]

127. Maltose transport via PEP:PTS (MLTin)
   MLT [extra_organism] + PEP [cytosol] → PYR [cytosol] + MLT6P [cytosol]

128. maltose transport via ABC system/putative maltose-binding protein (MLTinATP)
   MLT [extra_organism] + ATP [cytosol] + H2O [cytosol] → MLT [cytosol] + ADP [cytosol] + PI [cytosol]

129. nicotinic acid transport via facilitated diffusion (NACinout)
   NAC [extra_organism] ⇌ NAC [cytosol]

130. ammonia transport via diffusion (NH3inout)
   NH3 [extra_organism] ⇌ NH3 [cytosol]

131. nitrate transport via diffusion (NO3inout)
   NO3 [extra_organism] ⇌ NO3 [cytosol]

132. oxygen transport via diffusion (O2inout)
   O2 [extra_organism] ⇌ O2 [cytosol]

133. phenylacetic acid transport via facilitated diffusion (PACout)
   PAC [cytosol] → PAC [extra_organism]

134. phosphate transport via ABC system/phosphate-binding protein precursor (PIin)
   PI [extra_organism] + ATP [cytosol] + H2O [cytosol] → 2 PI [cytosol] + ADP [cytosol]

135. L-proline transport via ABC system (PROin1)
   PRO [extra_organism] + ATP [cytosol] + H2O [cytosol] → PRO [cytosol] + ADP [cytosol] + PI [cytosol]

136. RED efflux via diffusion (REDout)
   PYRAPCP [cytosol] → PYRAPCP [extra_organism]

137. D-ribose transport via ABC system (RIBin)
   RIB [extra_organism] + ATP [cytosol] + H2O [cytosol] → RIB [cytosol] + ADP [cytosol] + PI [cytosol]

138. salicin transport via PEP:PTS (SALICINin)
   SALICIN [extra_organism] + PEP [cytosol] → SAL6P [cytosol] + PYR [cytosol]

139. sulfate transport via ABC system (SLFin)
   SLF [extra_organism] + ATP [cytosol] + H2O [cytosol] → SLF [cytosol] + ADP [cytosol] + PI [cytosol]

140. D-sorbitol transport via PEP:PTS (SOTin)
   SOT [extra_organism] + PEP [cytosol] → SOT [cytosol] + PYR [cytosol]

141. SPERMIDINE transport via ABC system (SPERMIDINEin)
   SPERMIDINE [extra_organism] + ATP [cytosol] + H2O [cytosol] → SPERMIDINE [cytosol] + ADP [cytosol] + PI [cytosol]

142. sucrose transport via ABC system (SUCROSEin)
   SUCROSE [extra_organism] + ATP [cytosol] + H2O [cytosol] → SUCROSE [cytosol] + ADP [cytosol] + PI [cytosol]

143. glyceraldehyde transport via facilitated diffusion (T3inout)
   T3 [extra_organism] ⇌ T3 [cytosol]

144. L-threonine transport via ABC system (THRin1)
   THR [extra_organism] + ATP [cytosol] + H2O [cytosol] → THR [cytosol] + ADP [cytosol] + PI [cytosol]

145. THYMINE transport via ABC system (THYMINEin)
   THYMINE [extra_organism] + ATP [cytosol] + H2O [cytosol] → THYMINE [cytosol] + ADP [cytosol] + PI [cytosol]

146. trehalose transport via PEP:PTS (TREin)
   TRE [extra_organism] + PEP [cytosol] → TRE6P [cytosol] + PYR [cytosol]

147. N-actetyl glocoseamine transport via PEP:PTS (UDPNAGin)
   UDPNAG [extra_organism] + PEP [cytosol] → PYR [cytosol] + NADGLUCOSA6P [cytosol]

148. urea transport via facilitate diffusion (UREAinout)
   UREA [extra_organism] ⇌ UREA [cytosol]

149. undecylprodigiosin transport (UPout)
   UP [cytosol] → UP [extra_organism]

150. L-valine transport via ABC system (VALin1)
   VAL [extra_organism] + ATP [cytosol] + H2O [cytosol] → VAL [cytosol] + ADP [cytosol] + PI [cytosol]

151. water transport (waterin)
   H2O [cytosol] → H2O [extra_organism]

152. xanthine transport via facilitated diffusion (XANinout)
   XAN [extra_organism] ⇌ XAN [cytosol]

153. D-xylose transport via ABC system (XYLin1)
   XYL [extra_organism] + ATP [cytosol] + H2O [cytosol] → XYL [cytosol] + ADP [cytosol] + PI [cytosol]

154. xylitol transport via ABC system (XYLITOLin)
   XYLITOL [extra_organism] + ATP [cytosol] + H2O [cytosol] → XYLITOL [cytosol] + ADP [cytosol] + PI [cytosol]